MNXR195354: mRNA guanylyltransferase

Reaction: GTP (MNXM1103553) + GTase (MNXM1137639) = Enzyme-GMP complex (MNXM1137638) + diphosphate (MNXM11)
Not balanced or not checked.
Compounds:
- GTP (MNXM1103553; chebi:37565), C10H12N5O14P3, charge -4, SMILES NC1=NC2=C(N=CN2[C@@H]2O[C@H](COP(=O)([O-])OP(=O)([O-])OP(=O)([O-])[O-])[C@@H](O)[C@H]2O)C(=O)N1
- GTase (MNXM1137639; sabiorkM:32572)
- Enzyme-GMP complex (MNXM1137638; sabiorkM:32571)
- diphosphate (MNXM11; chebi:33019), HO7P2, charge -3, SMILES [H]OP(=O)([O-])OP(=O)([O-])[O-]
EC numbers: 2.7.7.50 (mRNA guanylyltransferase)

The same reaction in each source database:
- SABIO-RK 16002: GTP + GTase = Diphosphate + Enzyme-GMP complex
